MNXR96694: Cholate transport via bicarbonate countertransport

Reaction: hydrogencarbonate (MNXM1094693) [side 1] + cholate (MNXM1371683) [side 2] = hydrogencarbonate (MNXM1094693) [side 2] + cholate (MNXM1371683) [side 1]
Mass and charge balanced. Transport between compartments.
Compounds:
- hydrogencarbonate (MNXM1094693; chebi:17544), CHO3, charge -1, SMILES [H]OC(=O)[O-]
- cholate (MNXM1371683; chebi:29747), C24H39O5, charge -1, SMILES C[C@H](CCC(=O)[O-])[C@H]1CC[C@H]2[C@@H]3[C@H](O)C[C@@H]4C[C@H](O)CC[C@]4(C)[C@H]3C[C@H](O)[C@]12C

The same reaction in each source database:
- BiGG CHOLATEt (Cholate transport via bicarbonate countertransport): Bicarbonate [extracellular] + Cholate c [cytosol] = Bicarbonate [cytosol] + Cholate c [extracellular]
- VMH CHOLATEt: Bicarbonate [cytosol] + Cholate [extracellular] => Bicarbonate [extracellular] + Cholate [cytosol]
